arsenical-resistance protein 2
KEGG ortholog K18064
Symbol: ACR2

## Genes in model organisms
- Saccharomyces cerevisiae (budding yeast): ARR2
